Reactions of EC class 1.1 outside named pathways (BKMS-react)

1. 2,6-Dihydroxycyclohexane-1-carbonyl-CoA + Acceptor <=> 2-Hydroxy-6-oxocyclohexane-1-carbonyl-CoA + Reduced acceptor
   enzyme:  (EC 1.1)
   note: natural substrates, generic
   ids: KEGG R05583
2. 16-Hydroxypalmitate <=> 16-Oxopalmitate
   enzyme:  (EC 1.1)
   note: natural substrates
   ids: 
3. 18-Hydroxyoleate <=> 18-Oxooleate
   enzyme:  (EC 1.1)
   note: natural substrates
   ids: 
4. 22-Hydroxydocosanoate <=> 22-Oxodocosanoate
   enzyme:  (EC 1.1)
   note: natural substrates
   ids: 
5. (R)-2-Hydroxyglutarate <=> 2-Oxoglutarate
   enzyme:  (EC 1.1)
   note: natural substrates
   ids: 
6. S-alkylsulfenate + oxidized electron carrier = sulfine + reduced two electron carrier
   enzyme:  (EC 1.1)
   note: natural substrates, generic
   ids: MetaCyc RXN-16177